Folate biosynthesis and Spontaneous in Kluyveromyces lactis NRRL Y-1140
Subsystem of OptFlux repository model iOD907, a genome-scale metabolic model of Kluyveromyces lactis NRRL Y-1140. It holds 2 reactions and 1 gene.

1. R05048 C3 (2,5-Diaminopyrimidinenucleosidetriphosphate=>2,5-Diamino-6-(5'-triphosphoryl-3',4'-trihydroxy-2'-oxopentyl)-amino-4-oxopyrimidine), EC 3.5.4.16
   C05923_2,5-Diaminopyrimidine nucleoside triphosphate_C9H18N5O14P3 → C06148 2,5-Diamino-6-(5'-triphosphoryl-3',4'-trihydroxy-2'-oxopentyl)-amino-4-oxopyrimidine  (cytoplasmic)
   Genes: FOL2_KLULA_KLLA0A09735g

2. R04639 C3 (2,5-Diamino-6-(5'-triphosphoryl-3',4'-trihydroxy-2'-oxopentyl)-amino-4-oxopyrimidine=>7,8-Dihydroneopterin3'-triphosphate+H2O), EC 3.5.4.16
   C06148 2,5-Diamino-6-(5'-triphosphoryl-3',4'-trihydroxy-2'-oxopentyl)-amino-4-oxopyrimidine → C00001 H2O + C04895_7,8-Dihydroneopterin 3'-triphosphate_C9H16N5O13P3  (cytoplasmic)
   Genes: FOL2_KLULA_KLLA0A09735g